Avapritinib Drug Metabolism (SMP0130893, PW132561)

Organism: Homo sapiens
Category: Metabolite Pathway / Metabolic

Description:
Avapritinib is a drug that is not metabolized by the human body as determined by current research and biotransformer analysis. Avapritinib passes through the liver and is then excreted from the body mainly through the kidney.

Proteins:
Solute carrier organic anion transporter family member 1B1 (SLCO1B1, Q9Y6L6)

Compounds and other labels in the diagram:
Liver

References:
PMID 29126136, PMID 10358072, PMID 10601278, PMID 10644574